# OPRL1
Organism: Homo sapiens

Complexes listed under this subunit:
- OPRL1 x2 [PDB; PDB:4ea3, PDB:5dhg, PDB:5dhh]